MNXR172165: alcohol dehydrogenase (nicotinoprotein)

Reaction: Unknown (MNXM1104963) + 4-(hydroxylamino)-N,N-dimethylaniline (MNXM2616) = N,N-dimethyl-4-nitrosoaniline (MNXM2697) + 3-Butene-1,2-diol (MNXM819685)
Not balanced or not checked.
Compounds:
- Unknown (MNXM1104963; sabiorkM:7)
- 4-(hydroxylamino)-N,N-dimethylaniline (MNXM2616; chebi:59991), C8H12N2O, charge 0, SMILES CN(C)C1=CC=C(NO)C=C1
- N,N-dimethyl-4-nitrosoaniline (MNXM2697; chebi:59990), C8H10N2O, charge 0, SMILES CN(C)C1=CC=C(N=O)C=C1
- 3-Butene-1,2-diol (MNXM819685; sabiorkM:30074), C4H8O2, charge 0, SMILES C=CC(O)CO
EC numbers: 1.1.99.36 (alcohol dehydrogenase (nicotinoprotein))

The same reaction in each source database:
- SABIO-RK 14275: N,N-Dimethyl-4-nitrosoaniline + 3-Butene-1,2-diol = Unknown + 4-(Hydroxylamino)-N,N-dimethylaniline
